Relations of Homo sapiens RSRP1 in Comparative Toxicogenomics Database, through Pathway Commons

RSRP1 is affected by 17beta-estradiol [PMID 31614463, 32145629, 35192832]; 2-palmitoylglycerol [PMID 37199045]; Arsenic Trioxide [PMID 20458559]; CH-223191 [PMID 29704546]; Copper [PMID 20971185]; Lactic Acid [PMID 30851411]; Licochalcone B [PMID 33647349]; N(alpha)-methyl-L-tryptophan [PMID 31054353]; Selenium [PMID 19244175]; Vincristine [PMID 23649840]; Vitamin E [PMID 19244175]; Zinc deficiency [PMID 18593933]; acetaldehyde [PMID 23416264]; acrolein [PMID 32699268]; all-trans-retinoic acid [PMID 33167477]; alpha-pinene [PMID 32699268]; benzo[a]pyrene [PMID 20064835, 26238291]; benzo[a]pyrene diol epoxide I [PMID 19150397]; butanal [PMID 26079696]; cadmium atom [PMID 24376830, 35301059]; cisplatin [PMID 21603599]; copper(II) sulfate [PMID 19549813]; cytarabine [PMID 21198554]; doxorubicin [PMID 29803840]; formaldehyde [PMID 20655997, 23649840].
RSRP1 is affected by hydralazine [PMID 17183730]; iron dichloride [PMID 35984750]; menadione [PMID 20044591]; methylisothiazolinone [PMID 31629900]; methylmercury chloride [PMID 28001369]; ozone [PMID 32699268, 35430440]; paracetamol [PMID 21420995, 26690555, 33387578]; quercetin [PMID 21632981]; resorcinol [PMID 22623647]; urethane [PMID 28818685]; valproic acid [PMID 17183730, 29154799]; volatile organic compound [PMID 32699268].